EC 2.3.1.74: naringenin-chalcone synthase (BRENDA) (part 6 of 6)
Reaction: 3 malonyl-CoA + 4-Coumaroyl-CoA = 4 CoA + naringenin chalcone + 3 CO2

Purification:
- 31fold; Phaseolus vulgaris [Whitehead 1983]
- 450fold; Secale cereale [Peters 1988]
- 500fold; Avena sativa [Knogge 1986]
- 62fold; Xanthisma gracile [Saleh 1978]
- glutathione-Sepharose column chromatography; Grewia asiatica [Wani 2017]
- His SpinTrap column chromatography; Gerbera hybrid cultivar [Kontturi 2017]
- homogeneity; Petroselinum crispum, Fagopyrum esculentum, Daucus carota, Medicago sativa [Heller 1980, Kreuzaler 1979, Hrazdina 1986, Ozeki 1985, Jez 2000]
- MidiTrap G-25 column chromatography; Carthamus tinctorius [Shinozaki 2016]
- near homogeneity; Arabidopsis thaliana [Cain 1997]
- Ni-NTA agarose chromatography; Oryza sativa Japonica Group [Park 2020]
- Ni-NTA column chromatography; Polygonum cuspidatum, Rubus idaeus, Phyllanthus emblica [Shen 2016, Guo 2017, Singh 2019]
- Ni-NTA column chromatography and Superdex 200 gel filtration; Panicum virgatum [Lewis 2024]
- partial; Daucus carota, Tulipa hybrid cultivar [Hinderer 1985, Sutfeld 1978]
- PKS3 mutant; Rubus idaeus [Zheng 2001]
- Red anti-HA affinity gel filtration; Arabidopsis thaliana [Zhang 2017]

Application:
- agriculture (upon infection with hop stunt viroid, expression of chalcone synthase decreases up to 40fold with concomittant decrease in the expression of HlbHLH2 and an increase in the expression of HlMyb3 encoding transcription factors that form a ternary complex with WDR1 for CHS_H1 promoter activation); Humulus lupulus [Fuessy 2013]
- biotechnology (Agrobacterium-mediated infection of Petunia hybrida plants with tobacco rattle virus bearing fragments of Petunia genes results in systemic infection and virus-induced gene silencing of the homologous host genes. Infection with TRV containing a chalcone synthase fragment results in silencing of anthocyanin production in infected flowers. Value of virus-induced gene silencing with tandem constructs containing CHS as reporter and a target gene as a tool for examining the function of floral-associated genes); Petunia x hybrida [Chen 2004]

Names used:
- the enzyme belongs to a small distinct group of type III polyketide synthases that includes angiosperm and gymnosperm orthologs shown to be anther-specific; Triticum aestivum [Wu 2008]
- the enzyme is a member of the type III polyketide synthase superfamily; Citrus sinensis [Lu 2009]
- anther-specific chalcone synthase-like enzyme; Gerbera hybrid cultivar [Kontturi 2017]
- ASCL1; Gerbera hybrid cultivar [Kontturi 2017]
- ASCL2; Gerbera hybrid cultivar [Kontturi 2017]
- chalcone synthase; Hypericum androsaemum, Phaseolus vulgaris, Scutellaria baicalensis, Petunia x hybrida, Raphanus sativus, Camellia sinensis, Rhododendron x pulchrum, Vaccinium myrtillus, Brassica rapa subsp. chinensis, Citrus sinensis, Triticum aestivum, Arabidopsis thaliana, Vitis vinifera, Medicago sativa, Punica granatum [Liu 2003, Campos 2003, Abe 2003, Abe 2004, Chen 2004, Yang 2008, Wang 2009, Nakatsuka 2008, Jaakola 2008, Jiang 2008, Lu 2009, Lei 2009, Wu 2008, Johansen 2008, Tian 2008, Li 2009, Kaur 2020]
- chalcone synthase 6; Glycine max [Lozovaya 2007]
- chalcone synthase 7; Glycine max [Dhaubhadel 2007]
- chalcone synthase C2-Idf-I; Zea mays [Della Vedova 2005]
- chalcone synthase C2-Idf-II; Zea mays [Della Vedova 2005]
- chalcone synthetase; Zea mays [Han 2016]
- CHS; Raphanus sativus, Rhododendron x pulchrum, Citrus sinensis, Scutellaria baicalensis, Triticum aestivum, Vitis vinifera, Medicago sativa, Physcomitrium patens, Pohlia nutans, Arabidopsis thaliana, Gossypium hirsutum, Hypericum perforatum, Syringa oblata, Zea mays, Phyllanthus emblica, Antirrhinum majus, Deschampsia antarctica, Zingiber officinale, Panicum virgatum [Yang 2008, Nakatsuka 2008, Lu 2009, Lei 2009, Wu 2008, Tian 2008, Li 2009, Rahman 2012, Yao 2019, Lei 2018, Belkheir 2016, Wang 2017, Han 2016, Singh 2019, Waki 2020, Watkinson 2018, Cuadra 2020, Zhang 2017, Girija 2017, Wang 2016, Lewis 2024]
- CHS var 2 (isoform); Boesenbergia rotunda [Sanmugavelan 2018]
- chs-1 (isoform); Glycine max [Waki 2020]
- CHS-7 (isoform); Glycine max [Waki 2020]
- CHS01; Zea mays [Han 2016]
- CHS02; Zea mays [Han 2016]
- CHS03; Zea mays [Han 2016]
- CHS04; Zea mays [Han 2016]
- CHS05; Zea mays [Han 2016]
- CHS06; Zea mays [Han 2016]
- CHS07; Zea mays [Han 2016]
- CHS08; Zea mays [Han 2016]
- CHS088; Pohlia nutans [Yao 2019]
- CHS09; Zea mays [Han 2016]
- Chs1; Freesia hybrid cultivar, Polygonum cuspidatum, Syringa oblata, Carthamus tinctorius, Glycine max [Sun 2015, Shen 2016, Wang 2017, Shinozaki 2016, Waki 2024]
- Chs1 (isoform); Carya illinoinensis, Rheum australe, Grewia asiatica [Zhang 2019, Pandith 2019, Wani 2017]
- CHS10; Zea mays [Han 2016]
- CHS11; Zea mays [Han 2016]
- CHS12; Zea mays [Han 2016]
- CHS13; Zea mays [Han 2016]
- CHS14; Zea mays [Han 2016]
- Chs2; Carthamus tinctorius [Shinozaki 2016]
- Chs2 (isoform); Carya illinoinensis, Rheum australe, Grewia asiatica [Zhang 2019, Pandith 2019, Wani 2017]
- CHS2 chalcone synthase; Malus domestica [Stewart 2017]
- CHS24 (isoform); Oryza sativa Japonica Group [Park 2020]
- CHS3; Phalaenopsis hybrid cultivar, Carthamus tinctorius [Han 2006, Shinozaki 2016]
- CHS3 (isoform); Carya illinoinensis [Zhang 2019]
- CHS4; Phalaenopsis hybrid cultivar [Han 2006]
- CHS444; Pohlia nutans [Yao 2019]
- CHS5; Phalaenopsis hybrid cultivar [Han 2006]
- CHS6; Glycine max, Rubus idaeus [Lozovaya 2007, Guo 2017]
- CHS7; Glycine max [Dhaubhadel 2007]
- CHS768; Pohlia nutans [Yao 2019]
- Chs8 (isoform); Oryza sativa Japonica Group [Park 2020]
- CHS_H1; Humulus lupulus [Novak 2006, Fuessy 2013]
- Cs-COR126; Camellia sinensis [Wang 2009]
- GmIRCHS; Glycine max [Kasai 2007]
- MdCHS2; Malus domestica [Stewart 2017]
- naringenin-chalcone synthase 6; Glycine max [Lozovaya 2007]
- PgCHS; Punica granatum [Kaur 2020]
- PKS1 (bifunctional enzyme with both chalcone synthase and benzalacetone synthase activity); Rubus idaeus [Guo 2017]
- Q7Y1Y0; Lupinus luteus [Narozna 2004]
- RinPKS1 (bifunctional enzyme with both chalcone synthase and benzalacetone synthase activity); Rubus idaeus [Guo 2017]
- RiPKS4; Rubus idaeus [Zheng 2008]
- RiPKS5; Rubus idaeus [Zheng 2008]
- vsad1 (gene name, verticillium sensitive and anthocyanin deficient 1); Arabidopsis thaliana [Lei 2018]

Organism:
- genotype alpine and prairie [Alokam 2002]
- Stellaria longipes [Alokam 2002]

References:
[Cain 1997] Cain, C.C.; Saslowsky, D.E.; Walker, R.A.; Shirley, B.W. Expression of chalcone synthase and chalcone isomerase proteins in Arabidopsis seedlings (1997), Plant Mol. Biol., 35, 377-381.
[Heller 1980] Heller, W.; Hahlbrock, K. Highly purified flavanone synthase from parsley catalyzes the formation of naringenin chalcone (1980), Arch. Biochem. Biophys., 200, 617-619.
[Kreuzaler 1979] Kreuzaler, F.; Ragg, H.; Heller, W.; Tesch, R.; Witt, I.; Hammer, D.; Hahlbrock, K. Flavanone synthase from Petroselinum hortense. Molecular weight, subunit composition, size of messenger RNA, and absence of pantetheinyl residue (1979), Eur. J. Biochem., 99, 89-96.
[Peters 1988] Peters, A.; Schneider-Poetsch, H.A.W.; Schwarz, H.; Weissenböck, G. Biochemical and immunological characterization of chalcone synthase from rye leaves (1988), J. Plant Physiol., 133, 178-182.
[Hrazdina 1986] Hrazdina, G.; Lifson, E.; Weeden, N.F. Isolation and characterization of buckwheat (Fagopyrum esculentum M.) chalcone synthase and its polyclonal antibodies (1986), Arch. Biochem. Biophys., 247, 414-419.
[Knogge 1986] Knogge, W.; Schmelzer, E.; Weissenböck, G. The role of chalcone synthase in the regulation of flavonoid biosynthesis in developing oat primary leaves (1986), Arch. Biochem. Biophys., 250, 364-372.
[Hinderer 1985] Hinderer, W.; Seitz, H.U. Chalcone synthase from cell suspension cultures of Daucus carota L (1985), Arch. Biochem. Biophys., 240, 265-272.
[Ozeki 1985] Ozeki, Y.; Sakano, K.; Komamine, A.; Tanaka, Y.; Noguchi, H.; Sankawa, U.; Suzuki, T. Purification and some properties of chalcone synthase from a carrot suspension culture induced for anthocyanin synthesis and preparation of its specific antiserum (1985), J. Biochem., 98, 9-17.
[Whitehead 1983] Whitehead, I.M.; Dixon, R.A. Chalcone synthase from cell suspension cultures of phaseolus vulgaris L. (1983), Biochim. Biophys. Acta, 747, 298-303.
[Saleh 1978] Saleh, N.A.M.; Fritsch, H.; Kreuzaler, F.; Grisebach, H. Flavanone synthase from cell suspension cultures of Haplopappus gracilis and comparison with the synthase from parsely (1978), Phytochemistry, 17, 183-186.
[Sutfeld 1978] Sutfeld, R.; Kehrel, B.; Wiermann, R. Characterization and development and localization of Flavanone synthase in tulip anthers (1978), Z. Naturforsch. C, 33c, 841-846.
[Alokam 2002] Alokam, S.; Li, Y.; Li, W.; Chinnappa, C.C.; Reid, D.M. Photoregulation of phenylalanine ammonia-lyase (PAL) and chalcone synthase (CHS) in the accumulation of anthocyanin in alpine and prairie ecotypes of Stellaria longipes under varied R/FR (2002), Physiol. Plant., 116, 531-538.
[Jez 2000] Jez, J.M.; Noel, J.P. Mechanism of chalcone synthase: pKa of the catalytic cysteine and the role of the conserved histidine in a plant polyketide synthase (2000), J. Biol. Chem., 275, 39640-39646.
[Zheng 2001] Zheng, D.; Schroder, G.; Schroder, J.; Hrazdina, G. Molecular and biochemical characterization of three aromatic polyketide synthase genes from Rubus idaeus (2001), Plant Mol. Biol., 46, 1-15.
[Liu 2003] Liu, B.; Falkenstein-Paul, H.; Schmidt, W.; Beerhues, L. Benzophenone synthase and chalcone synthase from Hypericum androsaemum cell cultures: cDNA cloning, functional expression, and site-directed mutagenesis of two polyketide synthases (2003), Plant J., 34, 847-855.
[Campos 2003] Campos, A.D.; Ferreira, A.G.; Hampe, M.M.V.; Antunes, I.F.; Brancao, N.; Silveira, E.P.; Da Silva, J.B.; Osorio, V.A. Induction of chalcone synthase and phenylalanine ammonia-lyase by salicylic acid and Colletotrichum lindemuthianum in common bean (2003), Braz. J. Plant Physiol., 15, 129-134.
[Abe 2003] Abe, I.; Takahashi, Y.; Lou, W.; Noguchi, H. Enzymatic formation of unnatural novel polyketides from alternate starter and nonphysiological extension substrate by chalcone synthase (2003), Org. Lett., 5, 1277-1280.
[Abe 2004] Abe, I.; Watanabe, T.; Noguchi, H. Enzymatic formation of long-chain polyketide pyrones by plant type III polyketide synthases (2004), Phytochemistry, 65, 2447-2453.
[Chen 2004] Chen, J.C.; Jiang, C.Z.; Gookin, T.E.; Hunter, D.A.; Clark, D.G.; Reid, M.S. Chalcone synthase as a reporter in virus-induced gene silencing studies of flower senescence (2004), Plant Mol. Biol., 55, 521-530.
[Novak 2006] Novak, P.; Krofta, K.; Matousek, J. Chalcone synthase homologues from Humulus lupulus: some enzymatic properties and expression (2006), Biol. Plant., 50, 48-54.
[Han 2006] Han, Y.Y.; Ming, F.; Wang, W.; Wang, J.W.; Ye, M.M.; Shen, D.L. Molecular evolution and functional specialization of chalcone synthase superfamily from Phalaenopsis orchid (2006), Genetica, 128, 429-438.
[Della Vedova 2005] Della Vedova, C.B.; Lorbiecke, R.; Kirsch, H.; Schulte, M.B.; Scheets, K.; Borchert, L.M.; Scheffler, B.E.; Wienand, U.; Cone, K.C.; Birchler, J.A. The dominant inhibitory chalcone synthase allele C2-Idf (inhibitor diffuse) from Zea mays (L.) acts via an endogenous RNA silencing mechanism (2005), Genetics, 170, 1989-2002.
[Dhaubhadel 2007] Dhaubhadel, S.; Gijzen, M.; Moy, P.; Farhangkhoee, M. Transcriptome analysis reveals a critical role of CHS7 and CHS8 genes for isoflavonoid synthesis in soybean seeds (2007), Plant Physiol., 143, 326-338.
[Lozovaya 2007] Lozovaya, V.V.; Lygin, A.V.; Zernova, O.V.; Ulanov, A.V.; Li, S.; Hartman, G.L.; Widholm, J.M. Modification of phenolic metabolism in soybean hairy roots through down regulation of chalcone synthase or isoflavone synthase (2007), Planta, 225, 665-679.
[Yang 2008] Yang, S.; Terachi, T.; Yamagishi, H. Inhibition of chalcone synthase expression in anthers of Raphanus sativus with Ogura male sterile cytoplasm (2008), Ann. Bot., 102, 483-489.
[Zheng 2008] Zheng, D.; Hrazdina, G. Molecular and biochemical characterization of benzalacetone synthase and chalcone synthase genes and their proteins from raspberry (Rubus idaeus L.) (2008), Arch. Biochem. Biophys., 470, 139-145.
[Kasai 2007] Kasai, A.; Kasai, K.; Yumoto, S.; Senda, M. Structural features of GmIRCHS, candidate of the I gene inhibiting seed coat pigmentation in soybean: implications for inducing endogenous RNA silencing of chalcone synthase genes (2007), Plant Mol. Biol., 64, 467-479.
[Wang 2009] Wang, L.; Li, X.; Zhao, Q.; Jing, S.; Chen, S.; Yuan, H. Identification of genes induced in response to low-temperature treatment in tea leaves (2009), Plant Mol. Biol. Rep., 27, 257-265.
[Nakatsuka 2008] Nakatsuka, A.; Mizuta, D.; Kii, Y.; Miyajima, I.; Kobayashi, N. Isolation and expression analysis of flavonoid biosynthesis genes in evergreen azalea (2008), Sci. Hortic., 118, 314-320.
[Jaakola 2008] Jaakola, L.; Koskimäki, J.; Riihinen, K.; Tolvanen, A.; Hohtola, A. Effect of wounding on chalcone synthase and pathogenesis related PR-10 gene expression and content of phenolic compounds in bilberry leaves (2008), Biol. Plant., 52, 391-395.
[Jiang 2008] Jiang, M.; Cao, J. Sequence variation of chalcone synthase gene in a spontaneous white-flower mutant of Chinese cabbage-pak-choi (2008), Mol. Biol. Rep., 35, 507-512.
[Lu 2009] Lu, X.; Zhou, W.; Gao, F. Cloning, characterization and localization of CHS gene from blood orange, Citrus sinensis (L.) Osbeck cv. Ruby (2009), Mol. Biol. Rep., 36, 1983-1990.
[Lei 2009] Lei, W.; Sun, M.; Luo, K.; Shui, X.; Sun, Y.; Tang, S. Compute simulation to characterize structure and function of chalcone synthase from Scutellaria baicalensis Georgi (2009), Mol. Biol., 43, 1008-1013.
[Wu 2008] Wu, S.; OLeary, S.J.; Gleddie, S.; Eudes, F.; Laroche, A.; Robert, L.S. A chalcone synthase-like gene is highly expressed in the tapetum of both wheat (Triticum aestivum L.) and triticale (x Triticosecale Wittmack) (2008), Plant Cell Rep., 27, 1441-1449.
[Johansen 2008] Johansen, W.; Wilson, R.C. Viral suppressor proteins show varying abilities and effectiveness to suppress transgene-induced post-transcriptional gene silencing of endogenous chalcone synthase in transgenic Arabidopsis (2008), Plant Cell Rep., 27, 911-921.
[Tian 2008] Tian, L.; Wan, S.; Pan, Q.; Zheng, Y.; Huang, W. A novel plastid localization of chalcone synthase in developing grape berry (2008), Plant Sci., 175, 431-436.
[Li 2009] Li, D.; Zheng, Q.; Zhang, H. A quantum mechanics study on the reaction mechanism of chalcone formation from p-coumaroyl-CoA and malonyl-CoA catalyzed by chalcone synthase (2009), Theoret. Chem. Accounts, 122, 157-166.
[Rahman 2012] Rahman, R.N.; Zakaria, I.I.; Salleh, A.B.; Basri, M. Enzymatic properties and mutational studies of chalcone synthase from Physcomitrella patens (2012), Int. J. Mol. Sci., 13, 9673-9691.
[Fuessy 2013] Fuessy, Z.; Patzak, J.; Stehlik, J.; Matousek, J. Imbalance in expression of hop (Humulus lupulus) chalcone synthase H1 and its regulators during hop stunt viroid pathogenesis (2013), J. Plant Physiol., 170, 688-695.
[Sun 2015] Sun, W.; Meng, X.; Liang, L.; Jiang, W.; Huang, Y.; He, J.; Hu, H.; Almqvist, J.; Gao, X.; Wang, L. Molecular and biochemical analysis of chalcone synthase from Freesia hybrid in flavonoid biosynthetic pathway (2015), PLoS ONE, 10, e0119054.
[Narozna 2004] Narozna, D.; Pas, J.; Schneider, J.; Madrzak, C.J. Two sequences encoding chalcone synthase in yellow lupin (Lupinus luteus l.) may have evolved by gene duplication (2004), Cell. Mol. Biol. Lett., 9, 95-105 .
[Stewart 2017] Stewart, C.; Woods, K.; Macias, G.; Allan, A.C.; Hellens, R.P.; Noel, J.P. Molecular architectures of benzoic acid-specific type III polyketide synthases (2017), Acta Crystallogr. Sect. D, 73, 1007-1019 .
[Yao 2019] Yao, X.; Wang, T.; Wang, H.; Liu, H.; Liu, S.; Zhao, Q.; Chen, K.; Zhang, P. Identification, characterization and expression analysis of the chalcone synthase family in the Antarctic moss Pohlia nutans (2019), Antarct. Sci., 31, 23-33 .
[Zhang 2019] Zhang, C.; Yao, X.; Ren, H.; Wang, K.; Chang, J. Isolation and Characterization of three chalcone synthase genes in pecan (Carya illinoinensis) (2019), Biomolecules, 9, 236 .
[Lei 2018] Lei, K.; Zhang, L.; Du, X.; An, Y.; Chang, G.; An, G. A chalcone synthase controls the verticillium disease resistance response in both Arabidopsis thaliana and cotton (2018), Eur. J. Plant Pathol., 152, 769-781 .
[Shen 2016] Shen, Y.; Li, X.; Chai, T.; Wang, H. Outer-sphere residues influence the catalytic activity of a chalcone synthase from Polygonum cuspidatum (2016), FEBS Open Bio, 6, 610-618 .
[Belkheir 2016] Belkheir, A.K.; Gaid, M.; Liu, B.; Haensch, R.; Beerhues, L. Benzophenone synthase and chalcone synthase accumulate in the mesophyll of Hypericum perforatum leaves at different developmental stages (2016), Front. Plant Sci., 7, 921 .
[Wang 2017] Wang, Y.; Dou, Y.; Wang, R.; Guan, X.; Hu, Z.; Zheng, J. Molecular characterization and functional analysis of chalcone synthase from Syringa oblata Lindl. in the flavonoid biosynthetic pathway (2017), Gene, 635, 16-23 .
[Han 2016] Han, Y.; Ding, T.; Su, B.; Jiang, H. Genome-wide identification, characterization and expression analysis of the chalcone synthase family in maize (2016), Int. J. Mol. Sci., 17, 161 .
[Guo 2017] Guo, H.; Yang, Y.; Ma, Y.; Liu, W.; Feng, J.; Luo, Z.; Lu, H.; Liu, C.; Yang, M.; Wang, Y.; Ma, L. A bifunctional type III polyketide synthase from raspberry (Rubus idaeus L.) with both chalcone synthase and benzalacetone synthase activity (2017), J. Plant Biochem. Biotechnol., 26, 80-90 .
[Singh 2019] Singh, K.; Kumar, A.; Kajal, M.; Singh, B. Characterization and expression analysis of chalcone synthase and chalcone isomerase genes in Phyllanthus emblica (L.) (2019), J. Plant Biochem. Biotechnol., 28, 105-113 .
[Waki 2020] Waki, T.; Mameda, R.; Nakano, T.; Yamada, S.; Terashita, M.; Ito, K.; Tenma, N.; Li, Y.; Fujino, N.; Uno, K.; Yamashita, S.; Aoki, Y.; Denessiouk, K.; Kawai, Y.; Sugawara, S.; Saito, K.; Yonekura-Sakakibara, K.; Morita, Y.; Hoshino, A.; Takahashi, S.; Nakayama, T. A conserved strategy of chalcone isomerase-like protein to rectify promiscuous chalcone synthase specificity (2020), Nat. Commun., 11, 870 .
[Shinozaki 2016] Shinozaki, J.; Kenmoku, H.; Nihei, K.; Masuda, K.; Noji, M.; Konno, K.; Asakawa, Y.; Kazuma, K. Cloning and functional analysis of three chalcone synthases from the flowers of safflowers Carthamus tinctorius (2016), Nat. Prod. Commun., 11, 787-790 .
[Watkinson 2018] Watkinson, J.I.; Bowerman, P.A.; Crosby, K.C.; Hildreth, S.B.; Helm, R.F.; Winkel, B.S.J. Identification of MOS9 as an interaction partner for chalcone synthase in the nucleus (2018), PeerJ, 6, e5598 .
[Kontturi 2017] Kontturi, J.; Osama, R.; Deng, X.; Bashandy, H.; Albert, V.A.; Teeri, T.H. Functional characterization and expression of GASCL1 and GASCL2, two anther-specific chalcone synthase like enzymes from Gerbera hybrida (2017), Phytochemistry, 134, 38-45 .
[Cuadra 2020] Cuadra, P.; Guajardo, J.; Carrasco-Orellana, C.; Stappung, Y.; Fajardo, V.; Herrera, R. Differential expression after UV-B radiation and characterization of chalcone synthase from the Patagonian hairgrass Deschampsia antarctica (2020), Phytochemistry, 169, 112179 .
[Zhang 2017] Zhang, X.; Abrahan, C.; Colquhoun, T.A.; Liu, C.J. A proteolytic regulator controlling chalcone synthase stability and flavonoid biosynthesis in Arabidopsis (2017), Plant Cell, 29, 1157-1174 .
[Girija 2017] Girija, A.; Devakumar, L.; Vijayanathan, M.; Vasudevan, S. Nitric oxide as a bioactive molecule in the regulation of chalcone synthase during jasmonic acid mediated defense signaling in ginger (2017), Plant Cell Tissue Organ Cult., 128, 715-721 .
[Wang 2016] Wang, H.; Wang, W.; Zhan, J.; Yan, A.; Sun, L.; Zhang, G.; Wang, X.; Ren, J.; Huang, W.; Xu, H. The accumulation and localization of chalcone synthase in grapevine (Vitis vinifera L.) (2016), Plant Physiol. Biochem., 106, 165-176 .
[Pandith 2019] Pandith, S.A.; Ramazan, S.; Khan, M.I.; Reshi, Z.A.; Shah, M.A. Chalcone synthases (CHSs) the symbolic type III polyketide synthases (2019), Planta, 251, 15 .
[Wani 2017] Wani, T.A.; Pandith, S.A.; Gupta, A.P.; Chandra, S.; Sharma, N.; Lattoo, S.K. Molecular and functional characterization of two isoforms of chalcone synthase and their expression analysis in relation to flavonoid constituents in Grewia asiatica L. (2017), PLoS ONE, 12, e0179155 .
[Sanmugavelan 2018] Sanmugavelan, R.; Teoh, T.C.; Roslan, N.; Mohamed, Z. In vitro and in silico studies of chalcone synthase variant 2 in Boesenbergia rotunda and its substrate specificity (2018), Turk. J. Biol., 42, 213-223 .
[Kaur 2020] Kaur, R.; Aslam, L.; Kapoor, N.; Mahajan, R. Identification and comparative expression analysis of chalcone synthase, flavanone 3-hydroxylase and dihydroflavonol 4-reductase genes in wild pomegranate (Punica granatum L.) organs (2020), Rev. Bras. Bot., 43, 883-896 .
[Waki 2024] Waki, T.; Imaizumi, R.; Uno, K.; Doi, Y.; Tsunashima, M.; Yamada, S.; Mameda, R.; Nakata, S.; Yanai, T.; Takeshita, K.; Sakai, N.; Kataoka, K.; Yamamoto, M.; Takahashi, S.; Nakayama, T.; Yamashita, S. Structural insights into catalytic promiscuity of chalcone synthase from Glycine max (L.) Merr. Coenzyme A-induced alteration of product specificity (2024), Biochem. Biophys. Res. Commun., 718, 150080.
[Park 2020] Park, H.L.; Yoo, Y.; Bhoo, S.H.; Lee, T.H.; Lee, S.W.; Cho, M.H. Two chalcone synthase isozymes participate redundantly in UV-induced sakuranetin synthesis in rice (2020), Int. J. Mol. Sci., 21, 3777.
[Lewis 2024] Lewis, J.A.; Jacobo, E.P.; Palmer, N.; Vermerris, W.; Sattler, S.E.; Brozik, J.A.; Sarath, G.; Kang, C. Structural and interactional analysis of the flavonoid pathway proteins chalcone synthase, chalcone isomerase and chalcone isomerase-like protein (2024), Int. J. Mol. Sci., 25, 5651.